MNXR159051: Beta-ketoacyl CoA thiolase (18:3 3-oxo-(6Z,9Z,12Z))

Reaction: 3-oxo-(6Z,9Z,12Z)-octadecatrienoyl-CoA (MNXM1091897) + CoA (MNXM727276) = (4Z,7Z,10Z)-hexadecatrienoyl-CoA (MNXM1093116) + acetyl-CoA (MNXM1104266)
Not balanced or not checked.
Compounds:
- 3-oxo-(6Z,9Z,12Z)-octadecatrienoyl-CoA (MNXM1091897; biggM:3ood6912coa)
- CoA (MNXM727276; chebi:57287), C21H32N7O16P3S, charge -4, SMILES CC(C)(COP(=O)([O-])OP(=O)([O-])OC[C@H]1O[C@@H](N2C=NC3=C2N=CN=C3N)[C@H](O)[C@@H]1OP(=O)([O-])[O-])[C@@H](O)C(=O)NCCC(=O)NCCS
- (4Z,7Z,10Z)-hexadecatrienoyl-CoA (MNXM1093116; biggM:hd4710coa)
- acetyl-CoA (MNXM1104266; chebi:57288), C23H34N7O17P3S, charge -4, SMILES CC(=O)SCCNC(=O)CCNC(=O)[C@H](O)C(C)(C)COP(=O)([O-])OP(=O)([O-])OC[C@H]1O[C@@H](N2C=NC3=C2N=CN=C3N)[C@H](O)[C@@H]1OP(=O)([O-])[O-]

The same reaction in each source database:
- BiGG KAT183_3OXO6Z9Z12Z_m (Beta-ketoacyl CoA thiolase (18:3 3-oxo-(6Z,9Z,12Z))): Acetyl-CoA + (4Z,7Z,10Z)-hexadecatrienoyl-CoA = Coenzyme A + 3-oxo-(6Z,9Z,12Z)-octadecatrienoyl-CoA
- BiGG KAT183_3OXO6Z9Z12Z_x (Beta-ketoacyl CoA thiolase (18:3 3-oxo-(6Z,9Z,12Z))): Acetyl-CoA + (4Z,7Z,10Z)-hexadecatrienoyl-CoA = Coenzyme A + 3-oxo-(6Z,9Z,12Z)-octadecatrienoyl-CoA
